Organism: Homo sapiens

Regulation collected from pathway and interaction resources:
HNF1A (Hepatocyte nuclear factor 1-alpha) induces transcription of [this gene product] [ExTRI, NTNU.Curated, TFactS; PMID 11269503, 17962340]
SMAD3 (SMAD family member 3) induces transcription of [this gene product] [ExTRI, NTNU.Curated; PMID 23390498]

Intercellular roles and location: cell surface, extracellular, plasma membrane, receptor, transmembrane, transporter

Target: SLC5A2
Identifier: P31639
Protein name: Sodium/glucose cotransporter 2